smyd5 (ZFIN:ZDB-GENE-040912-39)
GO-CAM causal activity model. Organism: Danio rerio.

Annotated activities:
- smyd5 acts causally upstream of or within primitive hemopoiesis [mutant phenotype: PMID 27377701]
- smyd5 acts causally upstream of or within not cardiac muscle tissue development [mutant phenotype: PMID 27377701]
- smyd5 acts causally upstream of or within definitive hemopoiesis [mutant phenotype: PMID 27377701]
- smyd5 acts causally upstream of or within negative regulation of myeloid cell differentiation [mutant phenotype: PMID 27377701]
- smyd5 acts causally upstream of or within not skeletal muscle tissue development [mutant phenotype: PMID 27377701]
- smyd5 has no recorded molecular function [no data found: GO_REF:0000015]